Mechlorethamine
Homo sapiens, Comparative Toxicogenomics Database, MeSH D008466

Mechlorethamine results in increased expression of protein:
- JUN, JUNB, JUND (PMID 31639410)
- BAK1 (PMID 22285227)
- S100P (PMID 15936073)
- TP53 (PMID 16738803)

Mechlorethamine results in decreased activity of protein:
- CCNB1, CDK1 (PMID 8463339)
- TP53 (PMID 35312310)
- TXN (PMID 26451472)
- TXNRD2 (PMID 24274902)

Mechlorethamine results in increased activity of protein:
- CASP2, CASP9 (PMID 16738803)
- CASP3 (PMID 23649643)
- CDK2 (PMID 8463339)

Mechlorethamine results in decreased expression of protein:
- BCL2 (PMID 16738803)
- ERBB2 (PMID 17932452)
- LAMC2 (PMID 9504665)

Mechlorethamine results in increased expression of mRNA:
- CXCL8 (PMID 31639410)
- GSTA2 (PMID 15778998)
- S100P (PMID 15936073)

Mechlorethamine results in increased stability of protein:
- CCNA2 (PMID 8463339)
- TP53 (PMID 35312310)

Mechlorethamine results in increased stability of protein modified form:
- CDK1 (PMID 8463339)

Mechlorethamine results in increased secretion of protein:
- CXCL8 (PMID 31639410)

Mechlorethamine results in increased degradation of protein:
- LAMC2 (PMID 18095945)

Mechlorethamine binds to protein:
- TP53 (PMID 35312310)

Mechlorethamine results in increased alkylation of protein:
- TP53 (PMID 35312310)

Interactions in context:
- Mechlorethamine results in increased expression of and results in decreased localization of BAX protein (PMID 22285227)
- Mechlorethamine results in increased expression of and results in increased activity of BAX protein (PMID 16738803)
- ebselen inhibits the reaction [Mechlorethamine results in increased activity of CASP3 protein] (PMID 23649643)
- ebselen inhibits the reaction [Mechlorethamine results in increased activity of CASP9 protein] (PMID 23649643)
- Mechlorethamine results in increased cleavage of and results in increased activity of CASP9 protein (PMID 22285227)
- Mechlorethamine results in decreased activity of [CCNA2 protein binds to CDK2 protein] (PMID 8463339)
- Mechlorethamine results in increased expression of and results in increased activity of [CDK2 protein binds to CCNA2 protein] (PMID 8463339)
- Pentoxifylline inhibits the reaction [Mechlorethamine results in increased activity of [CCNA2 protein binds to CDK2 protein]] (PMID 8463339)
- Mechlorethamine results in decreased activity of [CCNB1 protein binds to CDK1 protein] (PMID 8463339)
- Pentoxifylline inhibits the reaction [Mechlorethamine results in decreased activity of [CCNB1 protein binds to CDK1 protein]] (PMID 8463339)
- FOSB protein affects the reaction [Mechlorethamine results in increased secretion of CXCL8 protein] (PMID 31639410)
- FOSL1 protein affects the reaction [Mechlorethamine results in increased expression of CXCL8 mRNA] (PMID 31639410)
- FOSL1 protein affects the reaction [Mechlorethamine results in increased secretion of CXCL8 protein] (PMID 31639410)
- FOSL2 protein affects the reaction [Mechlorethamine results in increased secretion of CXCL8 protein] (PMID 31639410)
- FOS protein affects the reaction [Mechlorethamine results in increased secretion of CXCL8 protein] (PMID 31639410)
- FOSL1 protein affects the reaction [Mechlorethamine results in increased expression of and affects the localization of FOSB protein] (PMID 31639410)
- Mechlorethamine results in increased expression of and affects the localization of FOSB protein (PMID 31639410)
- U 0126 inhibits the reaction [Mechlorethamine results in increased expression of FOSB protein] (PMID 31639410)
- Mechlorethamine promotes the reaction [FOSL1 protein binds to JUNB protein] (PMID 31639410)
- Mechlorethamine promotes the reaction [FOSL1 protein binds to JUND protein] (PMID 31639410)
- Mechlorethamine promotes the reaction [FOSL1 protein binds to JUN protein] (PMID 31639410)
- Mechlorethamine results in increased expression of and affects the localization of FOSL1 protein (PMID 31639410)
- U 0126 inhibits the reaction [Mechlorethamine results in increased expression of FOSL1 protein] (PMID 31639410)
- GSTA2 protein results in decreased susceptibility to Mechlorethamine (PMID 15778998)
- U 0126 inhibits the reaction [Mechlorethamine results in increased expression of JUN protein] (PMID 31639410)
- U 0126 inhibits the reaction [Mechlorethamine results in increased expression of JUNB protein] (PMID 31639410)
- U 0126 inhibits the reaction [Mechlorethamine results in increased expression of JUND protein] (PMID 31639410)
- Mechlorethamine results in increased phosphorylation of and affects the localization of MAPK1 protein (PMID 31639410)
- Mechlorethamine results in increased phosphorylation of and affects the localization of MAPK3 protein (PMID 31639410)
- Mechlorethamine affects the reaction [Dimethyl Sulfoxide affects the phosphorylation of RPS6 protein] (PMID 36708981)
- Mechlorethamine inhibits the reaction [SLC22A2 protein results in increased uptake of 4-(4-dimethylaminostyryl)-1-methylpyridinium] (PMID 21599003)
- Mechlorethamine results in increased expression of and affects the localization of TP53 protein (PMID 35312310)
- Mechlorethamine results in increased phosphorylation of and results in increased acetylation of TP53 protein (PMID 35312310)
- TRPA1 protein results in increased susceptibility to Mechlorethamine (PMID 36693442)
- [NADP co-treated with Mechlorethamine] results in decreased activity of TXNRD1 protein (PMID 24274902)

Effects on cell and tissue processes:
- Mechlorethamine results in increased activation of cysteine-type endopeptidase activity involved in apoptotic process by cytochrome c, in Cell Line, Tumor (PMID 22285227)
- Mechlorethamine results in decreased cell cycle, in Cell Line, Tumor (PMID 8463339)
- Pentoxifylline inhibits the reaction [Mechlorethamine results in decreased cell cycle], in Cell Line, Tumor (PMID 8463339)
- [TRPA1 protein results in increased susceptibility to Mechlorethamine] which results in decreased cellular metabolic process, in HEK293 Cells (PMID 36693442)
- Mechlorethamine results in increased DNA modification, in HL-60 Cells (PMID 29792945)
- Mechlorethamine results in increased peptide cross-linking via L-cysteinyl-L-selenocysteine, in Lung, Cell Line, Tumor (PMID 26451472)
- [Mechlorethamine results in increased peptide cross-linking via L-cysteinyl-L-selenocysteine] which results in decreased activity of TXN protein, in Lung, Cell Line, Tumor (PMID 26451472)
- [Mechlorethamine results in increased peptide cross-linking via L-cysteinyl-L-selenocysteine] which results in increased protein-containing complex assembly, in Lung, Cell Line, Tumor (PMID 26451472)
- Mechlorethamine results in increased positive regulation of apoptotic process, in HL-60 Cells (PMID 29792945)
- Mechlorethamine results in increased positive regulation of cell death, in Keratinocytes, Cell Line (PMID 26383629)
- Mechlorethamine results in decreased positive regulation of cell population proliferation, in Keratinocytes, Cell Line (PMID 26383629)
- veliparib promotes the reaction [Mechlorethamine results in decreased positive regulation of cell population proliferation], in Keratinocytes, Cell Line (PMID 26383629)
- BAX protein promotes the reaction [Mechlorethamine results in increased positive regulation of mitochondrial membrane permeability involved in apoptotic process], in Cell Line, Tumor (PMID 22285227)
- BCL2 protein inhibits the reaction [Mechlorethamine results in increased positive regulation of mitochondrial membrane permeability involved in apoptotic process], in Cell Line, Tumor (PMID 22285227)
- Mechlorethamine results in increased positive regulation of mitochondrial membrane permeability involved in apoptotic process, in Cell Line, Tumor (PMID 22285227)
- Mechlorethamine results in increased protein alkylation, in Lung, Cell Line, Tumor (PMID 26451472)
- Mechlorethamine results in increased protein-DNA covalent cross-linking, in HL-60 Cells (PMID 29792945)
- Mechlorethamine results in increased protein poly-ADP-ribosylation, in Keratinocytes, Cell Line (PMID 26383629)
